Type: protein
Organism: Homo sapiens

Curated causal relations that act on it:
MECOM (Histone-lysine N-methyltransferase MECOM) increases the expression of [this protein] by transcriptional regulation.
  Evidence (PMID 15889140; Mus musculus): We finally observed that the forced expression of Evi1 induced GATA-2 expression in a hematopoietic cell line, EML C1, along with GATA-1, Ang-1, Ang-2 and Tie2

Regulated entity: ANGPT1
Identifier: Q15389
Protein name: Angiopoietin-1